# pentachlorophenol monooxygenase
EC 1.14.13.50
Class: Oxidoreductases > Acting on paired donors, with incorporation or reduction of molecular oxygen > With NADH or NADPH as one donor, and incorporation of one atom of oxygen into the other donor
Systematic name: pentachlorophenol,NADPH:oxygen oxidoreductase (hydroxylating, dechlorinating)
Also called: pcpB (gene name); pentachlorophenol dechlorinase; pentachlorophenol dehalogenase; pentachlorophenol 4-monooxygenase; PCP hydroxylase; pentachlorophenol hydroxylase; PCB 4-monooxygenase; PCB4MO

## Reaction
- (1) pentachlorophenol + NADPH + H+ + O2 = 2,3,5,6-tetrachloro-1,4-benzoquinone + NADP+ + chloride + H2O
- (2) 2,3,5,6-tetrachlorophenol + NADPH + H+ + O2 = 2,3,5,6-tetrachlorohydroquinone + NADP+ + H2O

## Reactions in KEGG
- Bromoxynil + 2 NADPH + 2 H+ + Oxygen <=> 2,6-Dibromohydroquinone + 2 NADP+ + Hydrogen cyanide + H2O (R07779)
- Pentachlorophenol + Oxygen + NADPH + H+ <=> Chloranil + Cl- + NADP+ + H2O (R03982)
- 2,3,5,6-Tetrachlorophenol + NADPH + H+ + Oxygen <=> Tetrachlorohydroquinone + NADP+ + H2O (R07191)

## Substrates
- pentachlorophenol; NADPH; H+; O2; 2,3,5,6-tetrachlorophenol

## Products
- 2,3,5,6-tetrachloro-1,4-benzoquinone; NADP+; chloride; H2O; 2,3,5,6-tetrachlorohydroquinone

## Pathways
- Chlorocyclohexane and chlorobenzene degradation (map00361)
- Fluorobenzoate degradation (map00364)
- Metabolic pathways (map01100)
- Microbial metabolism in diverse environments (map01120)

## Comment
- A flavoprotein (FAD). The enzyme displaces a diverse range of substituents from the 4-position of polyhalogenated phenols but requires that a halogen substituent be present at the 2-position [2]. If C-4 carries a halogen substituent, reaction 1 is catalysed; if C-4 is unsubstituted, reaction 2 is catalysed.

## Orthologs
- pentachlorophenol monooxygenase (pcpB, K03391)

## History
- EC 1.14.13.50 created 1992, modified 2005, modified 2017

## References
- Schenk T et al. Enzymatic dehalogenation of pentachlorophenol by extracts from Arthrobacter sp. strain ATCC 33790. J Bacteriol 171:5487-91 (1989) PMID:2793827
- Xun L et al. Diverse substrate range of a Flavobacterium pentachlorophenol hydroxylase and reaction stoichiometries. J Bacteriol 174:2898-902 (1992) PMID:1569020
- Xun L et al. Confirmation of oxidative dehalogenation of pentachlorophenol by a Flavobacterium pentachlorophenol hydroxylase. J Bacteriol 174:5745-7 (1992) PMID:1512208
- Lange CC et al. Verification of the role of PCP 4-monooxygenase in chlorine elimination from pentachlorophenol by Flavobacterium sp. strain ATCC 39723. Biochem Biophys Res Commun 219:146-9 (1996) PMID:8619798
- Nakamura T et al. Identification, characterization, and site-directed mutagenesis of recombinant pentachlorophenol 4-monooxygenase. Biochim Biophys Acta 1700:151-9 (2004) PMID:15262224
- Chen L and Yang J. Biochemical characterization of the tetrachlorobenzoquinone reductase involved in the biodegradation of pentachlorophenol. Int J Mol Sci 9:198-212 (2008) PMID:19325743
- Hlouchova K et al. Pentachlorophenol hydroxylase, a poorly functioning enzyme required for degradation of pentachlorophenol by Sphingobium chlorophenolicum. Biochemistry 51:3848-60 (2012) PMID:22482720
- Rudolph J et al. A radical intermediate in the conversion of pentachlorophenol to tetrachlorohydroquinone by Sphingobium chlorophenolicum. Biochemistry 53:6539-49 (2014) PMID:25238136
